Automatic matches of the figure's words to Homo sapiens gene names (unchecked): EGFR, EGF, PDK1, MST1, MOB1A, MOB1B, FOXM1

Caption: The role of MERTK in Yes-associated protein (YAP)-mediated EGFR-TKI resistance. Activation of hippo pathway blocks the nuclear translocation of YAP or promotes YAP degradation. In the EGFR-TKI resistant cancer cells, MERTK and Axl are upregulated. EGFR-mediated PI3K-independent Akt and MAPK signaling pathways contribute to the activation of YAP. In addition, MERTK may directly interact with YAP and phosphorylate YAP at Y444 residue, which promotes its nuclear localization and transcriptional activity.
Paper: MERTK Inhibition: Potential as a Treatment Strategy in EGFR Tyrosine Kinase Inhibitor-Resistant Non-Small Cell Lung Cancer. Chao-Ju Chen, et al. Pharmaceuticals (Basel). 2021 Feb;14(2):130. PMC7915726, Figure 5
Pathway figure: MERTK in Yes-associated protein (YAP)-mediated EGFR-TKI resistance
